Reaction: nitrite (MNXM107) + NADP(+) (MNXM5) + H2O (WATER) = nitric acid (MNXM732399) + NADPH (MNXM738702)
Mass and charge balanced.

The same reaction in each source database:
- KEGG: Nitrite + NADP+ + H2O <=> Nitrate + NADPH + H+

Names: nitrite:NADP+ oxidoreductase; NADPH:nitrate oxidoreductase; nitrate reductase [NAD(P)H]; nitrate reductase (NADPH)
EC numbers: 1.7.1.2 (nitrate reductase [NAD(P)H]); 1.7.1.3 (nitrate reductase (NADPH))
Source identifiers: KEGG R00796
MetaNetX MNXR147055
